7,8-dihydroneopterin triphosphate biosynthesis in Flavobacterium johnsoniae (strain ATCC 17061 / DSM 2064 / JCM 8514 / BCRC 14874 / CCUG 350202 / NBRC 14942 / NCIMB 11054 / UW101) (Cytophaga johnsonae)

Class: Cofactor biosynthesis

Sub-pathway: 7,8-dihydroneopterin triphosphate from GTP
Step 1 of 1: GTP cyclohydrolase 1, gene folE (Fjoh_2270), UniProt A5FHM7, EC 3.5.4.16
  GTP + H2O = 7,8-dihydroneopterin 3'-triphosphate + formate + H(+) [RHEA:17473]
  Evidence for the pathway: by sequence model
